Organism: Homo sapiens

Regulation collected from pathway and interaction resources:
AR (Androgen receptor) regulates transcription of [this gene product] [HTRIdb; PMID 20610535]
FOXP3 (Forkhead box protein P3) regulates transcription of [this gene product] [HTRIdb; PMID 20554955]
hsa-miR-146b-3p targets the mRNA of [this gene product] [miRTarBase; PMID 31735554]
hsa-miR-21 targets the mRNA of [this gene product] [miRTarBase; PMID 31735554]
hsa-miR-5571-3p targets the mRNA of [this gene product] [miRTarBase; PMID 31735554]
Binding partners, no direction known: FUZ [HINT, IntAct; PMID 33961781, 35427153, 27173435]

Intercellular roles and location: intracellular, receptor

Target: INTU
Identifier: Q9ULD6
Protein name: Protein inturned